TTC5 (Homo sapiens): relations recorded in Comparative Toxicogenomics Database
Gene-to-gene relations here were derived automatically, often by joining two papers through a shared chemical. They need not mean that one gene acts on the other.

TTC5 has its expression controlled by NOG [PMID 27188386].
TTC5 is affected by 2-palmitoylglycerol [PMID 37199045]; CGP 52608 [PMID 28238834]; Resveratrol [PMID 23557933]; aflatoxin B1 [PMID 27153756]; aristolochic acid A [PMID 33212167]; benzo[a]pyrene [PMID 27901495]; copper(II) sulfate [PMID 19549813]; dorsomorphin [PMID 27188386]; methylmercury chloride [PMID 28001369]; phenylmercury acetate [PMID 27188386]; sunitinib [PMID 31533062]; valproic acid [PMID 25979313, 29154799]; vorinostat [PMID 26272509].
TTC5 is in a complex with RORA.